Ligand: ITGA4
Organism: Homo sapiens
Protein name: Integrin alpha-4

Receptors in cell-cell communication lists:
1. JAM2 (Junctional adhesion molecule B): listed by Cellinker (via LIANA), NicheNet v1; predicted
2. VCAM1 (Vascular cell adhesion protein 1): listed by NicheNet v1, NicheNet v2; most lists have ligand and receptor the other way round
3. ADAM28 (Disintegrin and metalloproteinase domain-containing protein 28): listed by Cellinker (via LIANA); most lists have ligand and receptor the other way round
4. CD44 (CD44 antigen): listed by NicheNet v1; predicted
5. CD81 (CD81 antigen): listed by Cellinker (via LIANA)
6. CD82 (CD82 antigen): listed by Cellinker (via LIANA)
7. CD9 (CD9 antigen): listed by Cellinker (via LIANA)
8. CXCR4 (C-X-C chemokine receptor type 4): listed by NicheNet v1; predicted
9. ITGB7 (Integrin beta-7): listed by NicheNet v1; predicted
10. JAM3 (Junctional adhesion molecule C): listed by NicheNet v1; predicted
11. MADCAM1 (Mucosal addressin cell adhesion molecule 1): listed by NicheNet v1; most lists have ligand and receptor the other way round; predicted
12. PTCH1 (Protein patched homolog 1): listed by NicheNet v1; predicted
13. RPSA (Small ribosomal subunit protein uS2): listed by NicheNet v1; predicted
14. TFRC (Transferrin receptor protein 1): listed by NicheNet v1; predicted